MNXR162686: Staphyloferrin B Mediated Iron Acquisition

Reaction: Iron bound extracellular staphyloferrin B (MNXM1093258) = Staphyloferrin B (MNXM1094149) + Fe(2+) (MNXM1370983)
Not balanced or not checked.
Compounds:
- Iron bound extracellular staphyloferrin B (MNXM1093258; biggM:istfrnB)
- Staphyloferrin B (MNXM1094149; biggM:stfrnB)
- Fe(2+) (MNXM1370983; chebi:29033), Fe, charge 2, SMILES [Fe+2]

The same reaction in each source database:
- BiGG SMIB1 (Staphyloferrin B Mediated Iron Acquisition): Iron bound extracellular staphyloferrin B = Fe2+ mitochondria + Staphyloferrin B
